A lipid-related gene of Danio rerio (LIPID MAPS Proteome Database).

Catalytic Activity: Tetradecanoyl-CoA + glycylpeptide = CoA + N- tetradecanoylglycylpeptide.
Function: Adds a myristoyl group to the N-terminal glycine residue of certain cellular proteins.
Similarity: Belongs to the NMT family.
GO function: glycylpeptide N-tetradecanoyltransferase activity (IEA)
GO process: N-terminal protein myristoylation (IEA)
Domains: Acyl-CoA N-acyltransferase; Myristoyl-CoA:protein N-myristoyltransferase; Myristoyl-CoA:protein N-myristoyltransferase, C-terminal; Myristoyl-CoA:protein N-myristoyltransferase, N-terminal; Myristoyl-CoA:protein N-myristoyltransferase, conserved site

The entry described above is nmt1a, N-myristoyltransferase 1a (Danio rerio).